MNXR149085: tetradecanoyl-[acp]:NADP+ trans-2-oxidoreductase

Reaction: NADP(+) + myristoyl-[acyl-carrier protein] = trans-Tetradec-2-enoyl-[acp] + NADPH
Not balanced or not checked.
EC numbers: 1.3.1.-; 1.3.1.10 (enoyl-[acyl-carrier-protein] reductase (NADPH, Si-specific)); 1.3.1.104 (enoyl-[acyl-carrier-protein] reductase); 1.3.1.39 (enoyl-[acyl-carrier-protein] reductase (NADPH, Re-specific))

The same reaction in each source database:
- KEGG R04967 (tetradecanoyl-[acp]:NADP+ trans-2-oxidoreductase): Tetradecanoyl-[acp] + NADP+ <=> trans-Tetradec-2-enoyl-[acp] + NADPH + H+
